L-proline biosynthesis: steps and enzymes across species

Class: Amino-acid biosynthesis. Curated in 646 organisms.

Members:
- Arginine synthetase ArcE (EC 6.3.-.-), 1 protein: L-arginine + ADP + phosphate + H(+) = L-citrulline + NH4(+) + ATP

Sub-pathway: L-glutamate 5-semialdehyde from L-glutamate
Step 1 of 2:
- Glutamate 5-kinase (EC 2.7.2.11), 431 proteins: L-glutamate + ATP = L-glutamyl 5-phosphate + ADP
- Delta-1-pyrroline-5-carboxylate synthase (EC 2.7.2.11, 1.2.1.41), 7 proteins: L-glutamate + ATP = L-glutamyl 5-phosphate + ADP; L-glutamate 5-semialdehyde + phosphate + NADP(+) = L-glutamyl 5-phosphate + NADPH + H(+)
- Glutamate 5-kinase 1 (EC 2.7.2.11), 5 proteins: L-glutamate + ATP = L-glutamyl 5-phosphate + ADP
- Glutamate 5-kinase 2 (EC 2.7.2.11), 5 proteins: L-glutamate + ATP = L-glutamyl 5-phosphate + ADP
- Probable delta-1-pyrroline-5-carboxylate synthase (EC 2.7.2.11, 1.2.1.41), 1 protein: L-glutamate + ATP = L-glutamyl 5-phosphate + ADP; L-glutamate 5-semialdehyde + phosphate + NADP(+) = L-glutamyl 5-phosphate + NADPH + H(+)
- Delta-1-pyrroline-5-carboxylate synthase A (EC 2.7.2.11, 1.2.1.41), 1 protein: L-glutamate + ATP = L-glutamyl 5-phosphate + ADP; L-glutamate 5-semialdehyde + phosphate + NADP(+) = L-glutamyl 5-phosphate + NADPH + H(+)
- Delta-1-pyrroline-5-carboxylate synthase B (EC 2.7.2.11, 1.2.1.41), 1 protein: L-glutamate + ATP = L-glutamyl 5-phosphate + ADP; L-glutamate 5-semialdehyde + phosphate + NADP(+) = L-glutamyl 5-phosphate + NADPH + H(+)
- Delta-1-pyrroline-5-carboxylate synthase 1 (EC 2.7.2.11, 1.2.1.41), 1 protein: L-glutamate + ATP = L-glutamyl 5-phosphate + ADP; L-glutamate 5-semialdehyde + phosphate + NADP(+) = L-glutamyl 5-phosphate + NADPH + H(+)
- Delta-1-pyrroline-5-carboxylate synthase 2 (EC 2.7.2.11, 1.2.1.41), 1 protein: L-glutamate + ATP = L-glutamyl 5-phosphate + ADP; L-glutamate 5-semialdehyde + phosphate + NADP(+) = L-glutamyl 5-phosphate + NADPH + H(+)
- Probable glutamate 5-kinase (EC 2.7.2.11), 1 protein: L-glutamate + ATP = L-glutamyl 5-phosphate + ADP
Step 2 of 2:
- Gamma-glutamyl phosphate reductase (EC 1.2.1.41), 561 proteins: L-glutamate 5-semialdehyde + phosphate + NADP(+) = L-glutamyl 5-phosphate + NADPH + H(+)
- Delta-1-pyrroline-5-carboxylate synthase (EC 2.7.2.11, 1.2.1.41), 7 proteins: L-glutamate + ATP = L-glutamyl 5-phosphate + ADP; L-glutamate 5-semialdehyde + phosphate + NADP(+) = L-glutamyl 5-phosphate + NADPH + H(+)
- Gamma-glutamyl phosphate reductase 1 (EC 1.2.1.41), 2 proteins: L-glutamate 5-semialdehyde + phosphate + NADP(+) = L-glutamyl 5-phosphate + NADPH + H(+)
- Gamma-glutamyl phosphate reductase 2 (EC 1.2.1.41), 2 proteins: L-glutamate 5-semialdehyde + phosphate + NADP(+) = L-glutamyl 5-phosphate + NADPH + H(+)
- Probable delta-1-pyrroline-5-carboxylate synthase (EC 2.7.2.11, 1.2.1.41), 1 protein: L-glutamate + ATP = L-glutamyl 5-phosphate + ADP; L-glutamate 5-semialdehyde + phosphate + NADP(+) = L-glutamyl 5-phosphate + NADPH + H(+)
- Delta-1-pyrroline-5-carboxylate synthase A (EC 2.7.2.11, 1.2.1.41), 1 protein: L-glutamate + ATP = L-glutamyl 5-phosphate + ADP; L-glutamate 5-semialdehyde + phosphate + NADP(+) = L-glutamyl 5-phosphate + NADPH + H(+)
- Delta-1-pyrroline-5-carboxylate synthase B (EC 2.7.2.11, 1.2.1.41), 1 protein: L-glutamate + ATP = L-glutamyl 5-phosphate + ADP; L-glutamate 5-semialdehyde + phosphate + NADP(+) = L-glutamyl 5-phosphate + NADPH + H(+)
- Delta-1-pyrroline-5-carboxylate synthase 1 (EC 2.7.2.11, 1.2.1.41), 1 protein: L-glutamate + ATP = L-glutamyl 5-phosphate + ADP; L-glutamate 5-semialdehyde + phosphate + NADP(+) = L-glutamyl 5-phosphate + NADPH + H(+)
- Delta-1-pyrroline-5-carboxylate synthase 2 (EC 2.7.2.11, 1.2.1.41), 1 protein: L-glutamate + ATP = L-glutamyl 5-phosphate + ADP; L-glutamate 5-semialdehyde + phosphate + NADP(+) = L-glutamyl 5-phosphate + NADPH + H(+)
- Probable gamma-glutamyl phosphate reductase (EC 1.2.1.41), 1 protein: L-glutamate 5-semialdehyde + phosphate + NADP(+) = L-glutamyl 5-phosphate + NADPH + H(+)

Sub-pathway: L-glutamate 5-semialdehyde from L-ornithine
Step 1 of 1:
- Ornithine aminotransferase (EC 2.6.1.13), 28 proteins: a 2-oxocarboxylate + L-ornithine = L-glutamate 5-semialdehyde + an L-alpha-amino acid
- Ornithine aminotransferase, mitochondrial (EC 2.6.1.13), 8 proteins: a 2-oxocarboxylate + L-ornithine = L-glutamate 5-semialdehyde + an L-alpha-amino acid
- Ornithine aminotransferase 1 (EC 2.6.1.13), 7 proteins: a 2-oxocarboxylate + L-ornithine = L-glutamate 5-semialdehyde + an L-alpha-amino acid
- Ornithine aminotransferase 2 (EC 2.6.1.13), 7 proteins: a 2-oxocarboxylate + L-ornithine = L-glutamate 5-semialdehyde + an L-alpha-amino acid
- Probable ornithine aminotransferase, mitochondrial (EC 2.6.1.13), 1 protein: a 2-oxocarboxylate + L-ornithine = L-glutamate 5-semialdehyde + an L-alpha-amino acid
- Ornithine aminotransferase (EC 2.6.1.13, 2.6.1.36), 1 protein: L-ornithine + 2-oxoglutarate = L-glutamate 5-semialdehyde + L-glutamate; L-lysine + 2-oxoglutarate = (S)-2-amino-6-oxohexanoate + L-glutamate
- Probable ornithine aminotransferase (EC 2.6.1.13), 1 protein: a 2-oxocarboxylate + L-ornithine = L-glutamate 5-semialdehyde + an L-alpha-amino acid
- Ornithine aminotransferase car2 (EC 2.6.1.13), 1 protein: a 2-oxocarboxylate + L-ornithine = L-glutamate 5-semialdehyde + an L-alpha-amino acid

Sub-pathway: L-proline from L-glutamate 5-semialdehyde
Step 1 of 1:
- Pyrroline-5-carboxylate reductase (EC 1.5.1.2), 38 proteins: L-proline + NADP(+) = (S)-1-pyrroline-5-carboxylate + NADPH + 2 H(+); L-proline + NAD(+) = (S)-1-pyrroline-5-carboxylate + NADH + 2 H(+)
- Pyrroline-5-carboxylate reductase 3 (EC 1.5.1.2), 8 proteins: L-proline + NADP(+) = (S)-1-pyrroline-5-carboxylate + NADPH + 2 H(+); L-proline + NAD(+) = (S)-1-pyrroline-5-carboxylate + NADH + 2 H(+)
- Pyrroline-5-carboxylate reductase 2 (EC 1.5.1.2), 8 proteins: L-proline + NADP(+) = (S)-1-pyrroline-5-carboxylate + NADPH + 2 H(+); L-proline + NAD(+) = (S)-1-pyrroline-5-carboxylate + NADH + 2 H(+)
- Pyrroline-5-carboxylate reductase 1, mitochondrial (EC 1.5.1.2), 4 proteins: L-proline + NADP(+) = (S)-1-pyrroline-5-carboxylate + NADPH + 2 H(+); L-proline + NAD(+) = (S)-1-pyrroline-5-carboxylate + NADH + 2 H(+)
- Pyrroline-5-carboxylate reductase 1 (EC 1.5.1.2), 3 proteins: L-proline + NADP(+) = (S)-1-pyrroline-5-carboxylate + NADPH + 2 H(+); L-proline + NAD(+) = (S)-1-pyrroline-5-carboxylate + NADH + 2 H(+)
- Putative pyrroline-5-carboxylate reductase 4 (EC 1.5.1.2), 1 protein: L-proline + NADP(+) = (S)-1-pyrroline-5-carboxylate + NADPH + 2 H(+); L-proline + NAD(+) = (S)-1-pyrroline-5-carboxylate + NADH + 2 H(+)

Sub-pathway: L-proline from L-ornithine
Step 1 of 1:
- Ornithine cyclodeaminase (EC 4.3.1.12), 6 proteins: L-ornithine = L-proline + NH4(+)
